DNA strand Elongation

Organism: Oryza sativa
Source: Plant Reactome R-OSA-9675823; GO: DNA strand elongation involved in DNA replication (GO:0006271)

PMID: 14756303, 11851910, 12242007, 17556508, 29971074

Part of: Synthesis of DNA
Sub-pathways:
- Lagging strand synthesis
- Leading strand synthesis

Members (sub-pathways included) (17): Os01g0204000, Os01g0868300, Os02g0805200, Os05g0358200, Os07g0406800, Os09g0520100, Os12g0242900, POLD1, POLD2, RFC1, RFC2, RFC3, RFC4, RFC5, RPA1C, RPA2C, RPA3